plastocyanin
KEGG ortholog K02638
Symbol: petE

Pathways:
* Photosynthesis (map00195)
* Metabolic pathways (map01100)

Functional classification:
* KEGG Orthology (KO) > Brite Hierarchies > Protein families: metabolism > Photosynthesis proteins
* Photosynthesis proteins > Photosystem and electron transport system > Photosynthetic electron transport

Genes in model organisms:
* Arabidopsis thaliana (thale cress): DRT112, PETE1
* Oryza sativa japonica (Japanese rice): PETE
* Synechocystis sp. PCC 6803: petE

Cross-references:
* COG: COG3794

References:
* Briggs LM et al. Copper-induced expression, cloning, and regulatory studies of the plastocyanin gene from the cyanobacterium Synechocystis sp. PCC 6803. Plant Mol Biol 15:633-42 (1990) PMID:2129338
